One subsystem of OptFlux repository model iAbaylyiV4, a genome-scale metabolic model of Acinetobacter baylyi ADP1: 3 reactions and 6 genes.
The model file names no subsystems; reactions are grouped by the subsystem or pathway that their identifiers have in BiGG, VMH, KEGG or MetaCyc, so a group may be only a fragment of its pathway.

1. octanol dehydrogenase
   nad + octanol ⇌ 1-octanal + nadh  (cytosol)

2. octanal dehydrogenase
   1-octanal + nad + h2o ⇌ nadh + octanoate  (cytosol)
   Genes: exaC [ACIAD2018] or tgnC [ACIAD2542]

3. acyl coa transferase (c8:0)
   octanoate + CoA + atp → amp + pyrophosphate + octanoyl-coa  (cytosol)
   Genes: ACIAD_RS08385 [ACIAD1818] or ACIAD_RS01110 [ACIAD0235] or ACIAD_RS07950 [ACIAD1724] or ACIAD_RS09665 [ACIAD2106]

Subsystem: octane oxidation